SSH2: innate immunity interactions
Curated in InnateDB. Organism: Homo sapiens.

STAT5A interacts with SSH2 (physical association; SSH2 dna). chromatin immunoprecipitation array, CD4-positive, alpha-beta T cell, peripheral blood, PMID 24497979